# (Gal)6 (GlcNAc)8 (LFuc)3 (Man)3
KEGG glycan G04186

Properties
- Mass: 3541.3
- Composition: (Gal)6 (GlcNAc)8 (LFuc)3 (Man)3

Cross-references
- CCSD
- GlyTouCan: G49505ZR
- JCGGDB: JCGG-STR010757
